Relations of Homo sapiens FAM98B in Comparative Toxicogenomics Database, through Pathway Commons
Pathway Commons computed the links between genes from records about chemicals. Many just mean that two genes share a chemical or a treatment in the cited papers.

FAM98B has its expression controlled by FGF2 [PMID 37664457]; PPARA [PMID 19710929].
FAM98B has its state changed by OGA.
FAM98B is affected by 2,3,7,8-tetrachlorodibenzodioxine [PMID 22298810, 26377647]; CGP 52608 [PMID 28238834]; FR900359 [PMID 37730182]; N(alpha)-methyl-L-tryptophan [PMID 31054353]; aflatoxin M1 [PMID 30928695]; all-trans-retinoic acid [PMID 33167477]; aristolochic acid A [PMID 33212167]; benzo[a]pyrene [PMID 27901495, 33278487]; bisphenol A [PMID 29275510, 37567409]; enzyme inhibitor [PMID 23301498]; ivermectin [PMID 32959892]; methyl methanesulfonate [PMID 23649840]; methylparaben [PMID 31745603]; ozone [PMID 35430440]; pirinixic acid [PMID 19710929]; quercetin [PMID 21632981]; ribonucleotide; sodium arsenite [PMID 30528433]; valproic acid [PMID 23179753].
FAM98B is in a complex with RORA.